A KEGG ortholog group

Reactions catalysed:
ATP + 5-Phosphoribosylamine + Glycine <=> ADP + Orthophosphate + 5'-Phosphoribosylglycinamide (R04144)
ATP + 2-(Formamido)-N1-(5'-phosphoribosyl)acetamidine <=> ADP + Orthophosphate + Aminoimidazole ribotide (R04208)

Pathways:
Purine metabolism (map00230)
Metabolic pathways (map01100)
Biosynthesis of secondary metabolites (map01110)

Modules:
De novo purine biosynthesis, PRPP + glutamine => IMP (M00048)

Functional classification:
Enzymes > 6. Ligases > 6.3  Forming carbon-nitrogen bonds > 6.3.3  Cyclo-ligases > 6.3.3.1  phosphoribosylformylglycinamidine cyclo-ligase
Enzymes > 6. Ligases > 6.3  Forming carbon-nitrogen bonds > 6.3.4  Other carbon-nitrogen ligases > 6.3.4.13  phosphoribosylamine---glycine ligase

This ortholog is phosphoribosylamine--glycine ligase / phosphoribosylformylglycinamidine cyclo-ligase.
KEGG ortholog K11788
Symbol: ADE5
EC: 6.3.4.13, 6.3.3.1

Genes in model organisms:
Saccharomyces cerevisiae (budding yeast): ADE57
Schizosaccharomyces pombe (fission yeast): ade1

Cross-references:
GO: 0004637 0004641

References:
Henikoff S. The Saccharomyces cerevisiae ADE5,7 protein is homologous to overlapping Drosophila melanogaster Gart polypeptides. J Mol Biol 190:519-28 (1986) PMID:3097325
